Regulated entity: PPAT
Type: protein
Organism: Homo sapiens
Identifier: Q06203
Protein name: Amidophosphoribosyltransferase

Curated causal relations that act on it:
- MYC (Myc proto-oncogene protein) increases the expression of PPAT by transcriptional regulation.
  Evidence (PMID 18628958; Homo sapiens, P493-6 cell): PPAT, catalyzing the first step of purine synthesis, and DHODH, an enzyme generating uridine in the middle of the pyrimidine synthesis pathway, were validated as direct c-MYC target genes by all criteria.
- NFE2L2 (Nuclear factor erythroid 2-related factor 2) increases the expression of PPAT by transcriptional regulation (indirect).
  Evidence (PMID 22789539; Homo sapiens): We identified six genes involved in the PPP and NADPH production pathways as direct targets of Nrf2. To identify the target genes of NRF2 responsible for cell proliferation, we performed microarray analysis in A549 cells treated with NRF2 siRNA or control siRNA. We used three independent NRF2 siRNAs and selected genes whose expression levels were reduced to less than 66.7% of that of the control sample by all three siRNAs to minimize off-target effects (Table S1). In addition to the typical target genes of NRF2 encoding detoxifying enzymes and antioxidant proteins (cytoprotective genes), genes whose products are involved in the PPP (glucose-6-phosphate dehydrogenase [G6PD], phosphogluconate dehydrogenase [PGD], transketolase [TKT], and transaldolase 1 [TALDO1]) and de novo nucleotide synthesis (phosphoribosyl pyrophosphate amidotransferase [PPAT] and methylenetetrahydrofolate dehydrogenase 2 [MTHFD2]) were decreased by the NRF2 knockdown (Figure 1B). Genes encoding enzymes for NADPH synthesis (malic enzyme 1 [ME1] and isocitrate dehydrogenase 1 [IDH1]) were also decreased (Figure 1B). We also confirmed the reduction of the enzyme proteins encoded by these genes in the NRF2-knockdown cells (Figure 1C).